L-rhamnose metabolism in Pectobacterium carotovorum subsp. carotovorum (strain PC1)

Class: Carbohydrate metabolism

Member: L-rhamnose mutarotase, gene rhaM (PC1_0417), UniProt C6DJR0, EC 5.1.3.32
  alpha-L-rhamnose = beta-L-rhamnose [RHEA:25584]
  Location: Cytoplasm
  Evidence for the pathway: by sequence model
